MNXR191276: protein-N(pi)-phosphohistidine:D-sorbitol 6-phosphotransferase

Reaction: D-sorbitol 6-phosphate (MNXM1104463) + 2 H(+) (MNXM1) + Protein histidine (MNXM3704) = D-sorbitol (MNXM736685) + Protein N(pi)-phospho-L-histidine (MNXM90093)
Mass and charge balanced.
Compounds:
- D-sorbitol 6-phosphate (MNXM1104463; chebi:60084), C6H13O9P, charge -2, SMILES O=P([O-])([O-])OC[C@@H](O)[C@@H](O)[C@H](O)[C@@H](O)CO
- H(+) (MNXM1; mnx:PROTON), H, charge 1, SMILES [H+]
- Protein histidine (MNXM3704; keggC:C00615), C7H8N4O2*2, charge 0, SMILES [*]NC(=O)[C@H](CC1=CNC=N1)NC([*])=O
- D-sorbitol (MNXM736685; chebi:17924), C6H14O6, charge 0, SMILES OC[C@@H](O)[C@@H](O)[C@H](O)[C@@H](O)CO
- Protein N(pi)-phospho-L-histidine (MNXM90093; keggC:C04261), C7H9N4O5P*2, charge 0, SMILES [*]NC(=O)[C@H](CC1=CN=CN1P(=O)(O)O)NC([*])=O
EC numbers: 2.7.1.198 (protein-N(pi)-phosphohistidine--D-sorbitol phosphotransferase)

The same reaction in each source database:
- KEGG R05820 (protein-N(pi)-phosphohistidine:D-sorbitol 6-phosphotransferase): Protein N(pi)-phospho-L-histidine + D-Sorbitol <=> Protein histidine + Sorbitol 6-phosphate
